Possible Homo sapiens genes, matched automatically to the figure's text: FOSL1, DUSP7, PEA15, ITGB4

Caption: The role of FOSL1 in promoting drug resistance and radio resistance. FOSL1 plays a role in drug resistance through various mechanisms. It enhances resistance to chemotherapy agents and radiotherapy by influencing the PI3K, ERK, ERK/JAN, and ITGB4 signaling pathways. Moreover, FOSL1 exerts a critical role in cancer drug resistance by regulating processes like EMT, apoptosis, invasion, migration, and miRNAs. EMT: epithelial–mesenchymal transition
Paper: FOSL1’s Oncogene Roles in Glioma/Glioma Stem Cells and Tumorigenesis: A Comprehensive Review. Azam Khedri, et al. Int J Mol Sci. 2024 May;25(10). PMC11121637, F4
Pathway figure: FOSL1 in promoting drug resistance and radio resistance
